# Phosphorylated down-regulator of invasive growth 1 (Down-regulator of invasive growth 1 DIG1, DIG1, UniProt Q03063)

Organism: Saccharomyces cerevisiae S288C
Modifications: Phosphate on DIG1

## Regulation
Mitogen-activated protein kinase KSS1 inhibits (-) Phosphorylated down-regulator of invasive growth 1
Phosphorylated down-regulator of invasive growth 1 inhibits (-) Protein STE12
Mitogen-activated protein kinase FUS3 inhibits (-) Phosphorylated down-regulator of invasive growth 1

## Function
DIG1 and DIG2 are negative regulators of the filamentation and pheromone induced mating program. DIG1 and DIG2 inhibit the transcriptional activity of STE12 by direct protein-protein interaction. DIG1 colocalizes to promoters with STE12 and redistributes with it during induction of filamentation (by butanol) or mating (by pheromone) to program specific genes, but binding of DIG1 to STE12 is reduced by pheromone treatment. - UniProt